EC 2.7.1.30: glycerol kinase (BRENDA) (part 5 of 5)
Reaction: ATP + glycerol = ADP + sn-glycerol 3-phosphate

Protein in Locusta sp.: studied in [Thorner 1973a]
Substrates and products in Locusta sp.: ATP + glycerol -> ADP + sn-glycerol 3-phosphate (enzyme can utilize only ATP as phosphoryl group donor) [Thorner 1973a]
Inhibitors (-) in Locusta sp.: glycerol 3-phosphate [Thorner 1973a]
Localisation in Locusta sp.: cytosol (described in the most tissues) [Thorner 1973a]
Source tissue in Locusta sp.: adipose tissue (white and brown) [Thorner 1973a]; enzyme activity in various tissues [Thorner 1973a]; muscle [Thorner 1973a]
Thermal stability in Locusta sp.: 60 °C (in presence of 10 mM glycerol and 1 mM EDTA almost all glycerol kinases can be heated for prolonged periods) [Thorner 1973a]; 70 °C [Thorner 1973a]

Protein in Haemophilus influenzae: studied in [Pawlyk 2001]
Substrates and products in Haemophilus influenzae: ATP + glycerol -> ADP + sn-glycerol 3-phosphate [Pawlyk 2001]
Inhibitors (-) in Haemophilus influenzae: fructose 1,6-diphosphate (inhibition is associated with oligomerization) [Pawlyk 2001]; not: IIAGlc [Pawlyk 2001]
KM in Haemophilus influenzae: 0.045 mM for ATP (and also 2.5 mM, pH 7.0, 25°C) [Pawlyk 2001]; 2.5 mM for ATP (and also 0.045 mM, pH 7.0, 25°C) [Pawlyk 2001]
Subunits in Haemophilus influenzae: ? * 56000, SDS-PAGE [Pawlyk 2001]
Molecular weight in Haemophilus influenzae: 56000 Da (? * 56000, SDS-PAGE) [Pawlyk 2001]
Purification in Haemophilus influenzae: partial [Pawlyk 2001]

Protein in Pediococcus pentosaceus: studied in [Pasteris 1998]
Substrates and products in Pediococcus pentosaceus: ATP + glycerol -> ADP + sn-glycerol 3-phosphate [Pasteris 1998]
Metals and ions in Pediococcus pentosaceus: Mg2+ (required) [Pasteris 1998]
Inhibitors (-) in Pediococcus pentosaceus: ADP [Pasteris 1998]; glycerol 3-phosphate (competitive to glycerol) [Pasteris 1998]
KM in Pediococcus pentosaceus: 0.11 mM for glycerol (25°C, pH 7.5) [Pasteris 1998]; 0.37 mM for ATP (25°C, pH 7.5) [Pasteris 1998]
pH optimum in Pediococcus pentosaceus: 7.5 [Pasteris 1998]
Temperature optimum in Pediococcus pentosaceus: 28 °C [Pasteris 1998]

Protein in Bombus sp.: queen bumblebee [Thorner 1973a]
Substrates and products in Bombus sp.: ATP + glycerol -> ADP + sn-glycerol 3-phosphate (enzyme can utilize only ATP as phosphoryl group donor) [Thorner 1973a]
Inhibitors (-) in Bombus sp.: glycerol 3-phosphate [Thorner 1973a]
Localisation in Bombus sp.: cytosol (described in the most tissues) [Thorner 1973a]
Source tissue in Bombus sp.: enzyme activity in various tissues [Thorner 1973a]; muscle [Thorner 1973a]
Thermal stability in Bombus sp.: 60 °C (in presence of 10 mM glycerol and 1 mM EDTA almost all glycerol kinases can be heated for prolonged periods) [Thorner 1973a]; 70 °C [Thorner 1973a]

Protein in Clostridium novyi: studied in [Thorner 1973a]
Substrates and products in Clostridium novyi: ATP + glycerol -> ADP + sn-glycerol 3-phosphate (enzyme can utilize only ATP as phosphoryl group donor) [Thorner 1973a]
Inhibitors (-) in Clostridium novyi: glycerol 3-phosphate [Thorner 1973a]
Localisation in Clostridium novyi: cytosol (described in the most tissues) [Thorner 1973a]
Source tissue in Clostridium novyi: enzyme activity in various tissues [Thorner 1973a]
pH optimum in Clostridium novyi: 7-7.5 [Thorner 1973a]
Thermal stability in Clostridium novyi: 60 °C (in presence of 10 mM glycerol and 1 mM EDTA almost all glycerol kinases can be heated for prolonged periods) [Thorner 1973a]; 70 °C [Thorner 1973a]

Protein in Felis catus: studied in [Thorner 1973a]
Substrates and products in Felis catus: ATP + glycerol -> ADP + sn-glycerol 3-phosphate (enzyme can utilize only ATP as phosphoryl group donor) [Thorner 1973a]
Inhibitors (-) in Felis catus: glycerol 3-phosphate [Thorner 1973a]
Localisation in Felis catus: cytosol (described in the most tissues) [Thorner 1973a]
Source tissue in Felis catus: intestine [Thorner 1973a]; enzyme activity in various tissues [Thorner 1973a]
Thermal stability in Felis catus: 60 °C (in presence of 10 mM glycerol and 1 mM EDTA almost all glycerol kinases can be heated for prolonged periods) [Thorner 1973a]; 70 °C [Thorner 1973a]

Protein in Pseudomonas aeruginosa: studied in [Thorner 1973a]
Substrates and products in Pseudomonas aeruginosa: ATP + glycerol -> ADP + sn-glycerol 3-phosphate (enzyme can utilize only ATP as phosphoryl group donor) [Thorner 1973a]
Inhibitors (-) in Pseudomonas aeruginosa: glycerol 3-phosphate [Thorner 1973a]
Localisation in Pseudomonas aeruginosa: cytosol (described in the most tissues) [Thorner 1973a]
Source tissue in Pseudomonas aeruginosa: enzyme activity in various tissues [Thorner 1973a]
Thermal stability in Pseudomonas aeruginosa: 60 °C (in presence of 10 mM glycerol and 1 mM EDTA almost all glycerol kinases can be heated for prolonged periods) [Thorner 1973a]; 70 °C [Thorner 1973a]
Stability in Pseudomonas aeruginosa: the enzyme in crude extracts is stable to freezing and thawing, while more purified preparations are inactivated [Thorner 1973a]

Protein in Klebsiella pneumoniae subsp. pneumoniae: glpK (A6TFR2) [Jeng 2017]
Natural substrates and products in Klebsiella pneumoniae subsp. pneumoniae: ATP + glycerol -> ADP + sn-glycerol 3-phosphate [Jeng 2017]
Metals and ions in Klebsiella pneumoniae subsp. pneumoniae: Mg2+ (required) [Jeng 2017]
Inhibitors (-) in Klebsiella pneumoniae subsp. pneumoniae: EIIAMtl (an EIIA homologue in the phosphoenolpyruvate (PEP):carbohydrate phosphotransferase system (PTS, UniProt ID A6T5D4), negatively regulates the 1,3-propanediol production in Klebsiella pneumoniae, mutational analysis, overview) [Jeng 2017]
Function in Klebsiella pneumoniae subsp. pneumoniae: metabolism (an EIIA homologue in the phosphoenolpyruvate (PEP):carbohydrate phosphotransferase system (PTS or KPN00353, UniProt ID A6T5D4), negatively regulates the 1,3-propanediol (1,3-PD) production in Klebsiella pneumoniae, mutational analysis, overview. Residue His65 of KPN00353 is important for binding to GlpK, weak binding to enzyme GlpK mutant H65Q) [Jeng 2017]
Variants in Klebsiella pneumoniae subsp. pneumoniae: recombinant expression of GST-tagged wild-type and mutant KPN00353s in Klebsiella pneumoniae strain MGH 78578. Protein pull-down assay, GST-tagged GlpK binds to His-tagged H65D or His-tagged H65E mutant proteins more strongly than to His-tagged H65R or to His-tagged wild-type KPN00353 and binds weakly to His-tagged H65Q. The binding affinity between GlpK and the His-tagged H110Q mutant protein is similar to that between GlpK and His-tagged wild-type KPN00353. Quantification of intracellular G3P in recombinant Klebsiella pneumoniae overexpressing wild-type or variant KPN00353 proteins. Interaction analysis with wild-type and mutant variants of regulator KPN00353, KPN00353 H65 mutants (H65D, H65E, H65Q, and H65R) overexpression leads to altered intracellular glycerol-3-phosphate concentration in the cells compared to wild-type KPN00353 [Jeng 2017]
Names used in Klebsiella pneumoniae subsp. pneumoniae: GLPK [Jeng 2017]; KpGlpK [Jeng 2017]

Protein in Bacillus subtilis / Cavia porcellus / Cyberlindnera jadinii / Enterococcus faecalis / Geotrichum candidum / Gluconobacter oxydans / Halobacterium salinarum / Klebsiella aerogenes / Mycobacterium butyricum / Mycolicibacterium smegmatis / Nocardia asteroides / Shigella sonnei / Staphylococcus aureus / Wickerhamomyces anomalus: studied in [Thorner 1973a]
Substrates and products in Bacillus subtilis / Cavia porcellus / Cyberlindnera jadinii / Enterococcus faecalis / Geotrichum candidum / Gluconobacter oxydans / Halobacterium salinarum / Klebsiella aerogenes / Mycobacterium butyricum / Mycolicibacterium smegmatis / Nocardia asteroides / Shigella sonnei / Staphylococcus aureus / Wickerhamomyces anomalus: ATP + glycerol -> ADP + sn-glycerol 3-phosphate (enzyme can utilize only ATP as phosphoryl group donor) [Thorner 1973a]
Inhibitors (-) in Bacillus subtilis / Cavia porcellus / Cyberlindnera jadinii / Enterococcus faecalis / Geotrichum candidum / Gluconobacter oxydans / Halobacterium salinarum / Klebsiella aerogenes / Mycobacterium butyricum / Mycolicibacterium smegmatis / Nocardia asteroides / Shigella sonnei / Staphylococcus aureus / Wickerhamomyces anomalus: glycerol 3-phosphate [Thorner 1973a]
Localisation in Bacillus subtilis / Cavia porcellus / Cyberlindnera jadinii / Enterococcus faecalis / Geotrichum candidum / Gluconobacter oxydans / Halobacterium salinarum / Klebsiella aerogenes / Mycobacterium butyricum / Mycolicibacterium smegmatis / Nocardia asteroides / Shigella sonnei / Staphylococcus aureus / Wickerhamomyces anomalus: cytosol (described in the most tissues) [Thorner 1973a]
Source tissue in Bacillus subtilis / Cavia porcellus / Cyberlindnera jadinii / Enterococcus faecalis / Geotrichum candidum / Gluconobacter oxydans / Halobacterium salinarum / Klebsiella aerogenes / Mycobacterium butyricum / Mycolicibacterium smegmatis / Nocardia asteroides / Shigella sonnei / Staphylococcus aureus / Wickerhamomyces anomalus: enzyme activity in various tissues [Thorner 1973a]
Thermal stability in Bacillus subtilis / Cavia porcellus / Cyberlindnera jadinii / Enterococcus faecalis / Geotrichum candidum / Gluconobacter oxydans / Halobacterium salinarum / Klebsiella aerogenes / Mycobacterium butyricum / Mycolicibacterium smegmatis / Nocardia asteroides / Shigella sonnei / Staphylococcus aureus / Wickerhamomyces anomalus: 60 °C (in presence of 10 mM glycerol and 1 mM EDTA almost all glycerol kinases can be heated for prolonged periods) [Thorner 1973a]; 70 °C [Thorner 1973a]

Protein in Bombyx mori: GK-3 (B0I1G6), BmGK (B0M0V1) (GK-3 (B0I1G6): glycerol kinase-2; GK-3 (B0I1G6): glycerol kinase-3; BmGK (B0M0V1): glycerol kinase-1) [Kihara 2009]
Substrates and products in Bombyx mori: glycerol + ATP -> sn-glycerol 3-phosphate + ADP [Kihara 2009]
KM in Bombyx mori: 0.095 mM for ATP (enzyme source: crude extract from diapause eggs exposed to 5°C for 200 days, Bombyx mori has 3 glycerol kinase genes) [Kihara 2009]; 0.32 mM for glycerol (enzyme source: crude extract from diapause eggs exposed to 5°C for 200 days, Bombyx mori has 3 glycerol kinase genes) [Kihara 2009]
Expression in Bombyx mori: up-regulated (upregulated in diapause eggs exposed to 5°C) [Kihara 2009]
pH optimum in Bombyx mori: 8.5-9 [Kihara 2009]
Names used in Bombyx mori: glycerol kinase [Kihara 2009]

Protein in Avena sativa: oat [Sadava 1987]
Substrates and products in Avena sativa: ATP + glycerol -> ADP + sn-glycerol 3-phosphate [Sadava 1987]
Inhibitors (-) in Avena sativa: glucose (not) [Sadava 1987]; glucose 6-phosphate (not) [Sadava 1987]
Source tissue in Avena sativa: seed (radicles of seeds germinated 2 days) [Sadava 1987]
pH range in Avena sativa: 7-9.5 (pH 7: about 20% of maximum activity, pH 9.5: about 25% of maximum activity) [Sadava 1987]

Protein in Phaseolus vulgaris: kidney bean [Sadava 1987]
Substrates and products in Phaseolus vulgaris: ATP + glycerol -> ADP + sn-glycerol 3-phosphate [Sadava 1987]
Inhibitors (-) in Phaseolus vulgaris: glucose (not) [Sadava 1987]; glucose 6-phosphate (not) [Sadava 1987]
Source tissue in Phaseolus vulgaris: seed (radicles of seeds germinated 2 days) [Sadava 1987]
pH range in Phaseolus vulgaris: 7-9.5 (pH 7: about 20% of maximum activity, pH 9.5: about 25% of maximum activity) [Sadava 1987]

Protein in Pisum sativum: pea [Sadava 1987]
Substrates and products in Pisum sativum: ATP + glycerol -> ADP + sn-glycerol 3-phosphate [Sadava 1987]
Inhibitors (-) in Pisum sativum: glucose (not) [Sadava 1987]; glucose 6-phosphate (not) [Sadava 1987]
Source tissue in Pisum sativum: seed (radicles of seeds germinated 2 days) [Sadava 1987]
pH range in Pisum sativum: 7-9.5 (pH 7: about 20% of maximum activity, pH 9.5: about 25% of maximum activity) [Sadava 1987]

Protein in Vicia faba: broad bean [Sadava 1987]
Substrates and products in Vicia faba: ATP + glycerol -> ADP + sn-glycerol 3-phosphate [Sadava 1987]
Inhibitors (-) in Vicia faba: glucose (not) [Sadava 1987]; glucose 6-phosphate (not) [Sadava 1987]
Source tissue in Vicia faba: seed (radicles of seeds germinated 2 days) [Sadava 1987]
pH range in Vicia faba: 7-9.5 (pH 7: about 20% of maximum activity, pH 9.5: about 25% of maximum activity) [Sadava 1987]

Protein in Vigna radiata var. radiata / Zea mays: studied in [Sadava 1987]
Substrates and products in Vigna radiata var. radiata / Zea mays: ATP + glycerol -> ADP + sn-glycerol 3-phosphate [Sadava 1987]
Inhibitors (-) in Vigna radiata var. radiata / Zea mays: glucose (not) [Sadava 1987]; glucose 6-phosphate (not) [Sadava 1987]
Source tissue in Vigna radiata var. radiata / Zea mays: seed (radicles of seeds germinated 2 days) [Sadava 1987]
pH range in Vigna radiata var. radiata / Zea mays: 7-9.5 (pH 7: about 20% of maximum activity, pH 9.5: about 25% of maximum activity) [Sadava 1987]

Protein in Haloferax volcanii: studied in [Sherwood 2009]
Substrates and products in Haloferax volcanii: glycerol + ATP -> sn-glycerol 3-phosphate + ADP [Sherwood 2009]
Expression in Haloferax volcanii: up-regulated (transcript is upregulated by addition of glycerol) [Sherwood 2009]
Names used in Haloferax volcanii: ATP:glycerol 3-phosphotransferase [Sherwood 2009]; glycerol kinase [Sherwood 2009]

Protein in Sus scrofa: studied in [Krause 1974]
Substrates and products in Sus scrofa: ATP + glycerol -> ADP + sn-glycerol 3-phosphate [Krause 1974]
Metals and ions in Sus scrofa: divalent metal ions activate [Krause 1974]
KM in Sus scrofa: Km of unpurified enzyme [Krause 1974]

Protein in Candida tropicalis: studied in [Ahmad 2013]
Substrates and products in Candida tropicalis: ATP + glycerol -> ADP + sn-glycerol 3-phosphate [Ahmad 2013]
Function in Candida tropicalis: malfunction (a glycerol kinase knockout strain is incapable to grow on glycerol and shows higher NADPH-dependent xylitol production compared to the wild type strain) [Ahmad 2013]

Protein in Trypanosoma brucei brucei ILTat1.4: GK (Q9NJP9) [Ohashi-Suzuki 2011]
Substrates and products in Trypanosoma brucei brucei ILTat1.4: ADP + sn-glycerol 3-phosphate <=> ATP + glycerol [Ohashi-Suzuki 2011]; ATP + glycerol <=> ADP + sn-glycerol 3-phosphate [Ohashi-Suzuki 2011]

Protein in Trypanosoma congolense IL1180: Q75T26 [Ohashi-Suzuki 2011]
Substrates and products in Trypanosoma congolense IL1180: ADP + sn-glycerol 3-phosphate <=> ATP + glycerol [Ohashi-Suzuki 2011]; ATP + glycerol <=> ADP + sn-glycerol 3-phosphate [Ohashi-Suzuki 2011]

Protein in Trypanosoma vivax IL1392: B0I530 [Ohashi-Suzuki 2011]
Substrates and products in Trypanosoma vivax IL1392: ADP + sn-glycerol 3-phosphate <=> ATP + glycerol [Ohashi-Suzuki 2011]; ATP + glycerol <=> ADP + sn-glycerol 3-phosphate [Ohashi-Suzuki 2011]

Protein in Thermococcus kodakarensis ATCC BAA-918 / Thermococcus kodakarensis JCM 12380: glpK (O93623) [Hokao 2020]
Natural substrates and products in Thermococcus kodakarensis ATCC BAA-918 / Thermococcus kodakarensis JCM 12380: ATP + glycerol -> ADP + sn-glycerol 3-phosphate [Hokao 2020]
Substrates and products in Thermococcus kodakarensis ATCC BAA-918 / Thermococcus kodakarensis JCM 12380: hexameric glycerol kinase (GK) from the hyperthermophilic archaeon Thermococcus kodakarensis KOD1 (Tk-GK) is identified as the substrate-binding form of the enzyme [Hokao 2020]

Protein in Mycobacterium sp. 607: 607 [Thorner 1973a]
Substrates and products in Mycobacterium sp. 607: ATP + glycerol -> ADP + sn-glycerol 3-phosphate (enzyme can utilize only ATP as phosphoryl group donor) [Thorner 1973a]

Protein in Trypanosoma brucei gambiense IL2343: gk (D3KVM3) [Balogun 2010]
Substrates and products in Trypanosoma brucei gambiense IL2343: ADP + sn-glycerol 3-phosphate <=> ATP + glycerol [Balogun 2010]

Protein in Candida tropicalis BSXDH-3: studied in [Ahmad 2013]
Substrates and products in Candida tropicalis BSXDH-3: ATP + glycerol -> ADP + sn-glycerol 3-phosphate [Ahmad 2013]

Protein in Leishmania mexicana: studied in [Rodriguez-Contreras 2014]
Natural substrates and products in Leishmania mexicana: ATP + glycerol -> ADP + sn-glycerol 3-phosphate [Rodriguez-Contreras 2014]

Protein in Cellulomonas sp. NT3060: D0VZG4 [Fukuda 2016]
Natural substrates and products in Cellulomonas sp. NT3060: ATP + glycerol -> ADP + sn-glycerol 3-phosphate [Fukuda 2016]

Protein in Klebsiella pneumoniae subsp. pneumoniae ATCC 700721 / Klebsiella pneumoniae subsp. pneumoniae MGH 78578: glpK (A6TFR2) [Jeng 2017]
Natural substrates and products in Klebsiella pneumoniae subsp. pneumoniae ATCC 700721 / Klebsiella pneumoniae subsp. pneumoniae MGH 78578: ATP + glycerol -> ADP + sn-glycerol 3-phosphate [Jeng 2017]

Protein in Aspergillus fumigatus CBS 144.89 / Aspergillus fumigatus CEA10 / Aspergillus fumigatus FGSC A1163: AFUB_068560 (B0Y6Y4) (Aspergillus fumigatus) [Zhang 2018]
Natural substrates and products in Aspergillus fumigatus CBS 144.89 / Aspergillus fumigatus CEA10 / Aspergillus fumigatus FGSC A1163: ATP + glycerol -> ADP + sn-glycerol 3-phosphate [Zhang 2018]

Protein in Escherichia coli C.Lin 43: studied in [Pettigrew 1996]

Protein in Thermus aquaticus: studied in [Huang 2001]

Protein in Drosophila melanogaster: there are five glycerol kinase-like genes in Drosophila melanogaster. The locus CG18374, located at 61B2, is the closest homolog to the X-linked glycosyl kinase gene in Homo sapiens, sharing 53% identity. Another close homolog CG7995 (located at 62B1) shares 48% homology to the human glycerol kinase. Three other loci CG1271 at 63A3, CG1216 at 61B2, and CG8298 at 48D5 do not share the same degree of homology. Most key functional residues are missing in CG1216 suggesting it has no glycerol kinase activity.; there are five glycerol kinase-like genes in Drosophila melanogaster. [Martinez Agosto 2006]

Names used in unnamed organism: GK (glycerol kinase) [Martinez Agosto 2006]

Natural substrates and products in Leishmania mexicana MNYZ/BZ/62/M379: ATP + glycerol -> ADP + sn-glycerol 3-phosphate [Rodriguez-Contreras 2014]

Protein in Mycobacterium tuberculosis H37Rv: glpK (P9WPK1) [Bellerose 2019]

References:
[Thorner 1973a] Thorner, J.W.; Paulus, H. Glycerol and glycerate kinases (1973), The Enzymes,3rd ed. (Boyer,P. D. ,ed. ), 8, 487-508.
[Krause 1974] Krause, R.; Wolf, H. Glycerol kinase of the porcine liver. I. General and kinetic properties of the enzyme (1974), Acta Biol. Med. Ger., 33, 385-391.
[Sadava 1987] Sadava, D.; Moore, K. Glycerol metabolism in higher plants: glycerol kinase (1987), Biochem. Biophys. Res. Commun., 143, 977-983.
[Pawlyk 2001] Pawlyk, A.C.; Pettigrew, D.W. Subcloning, expression, purification, and characterization of Haemophilus influenzae glycerol kinase (2001), Protein Expr. Purif., 22, 52-59.
[Pettigrew 1996] Pettigrew, D.W.; Liu, W.Z.; Holmes, C.; Meadow, N.D.; Roseman, S. A single amino acid change in Escherichia coli glycerol kinase abolishes glucose control of glycerol utilization in vivo (1996), J. Bacteriol., 178, 2846-2852.
[Pasteris 1998] Pasteris, S.E.; De Saad, A.M.S. Characterization of glycerol kinase and NAD-independent glycerol-3-phosphate dehydrogenase from Pediococcus pentosaceus N5p (1998), Lett. Appl. Microbiol., 27, 93-97.
[Huang 2001] Huang, H.S.; Inoue, T.; Ito, K.; Yoshimoto, T. Preliminary crystallographic study of Thermus aquaticus glycerol kinase (2001), Acta Crystallogr. Sect. D, 57, 1030-1031.
[Martinez Agosto 2006] Martinez Agosto, J.A.; McCabe, E.R. Conserved family of glycerol kinase loci in Drosophila melanogaster (2006), Mol. Genet. Metab., 88, 334-345.
[Kihara 2009] Kihara, F.; Itoh, K.; Iwasaka, M.; Niimi, T.; Yamashita, O.; Yaginuma, T. Glycerol kinase activity and glycerol kinase-3 gene are up-regulated by acclimation to 5 degrees C in diapause eggs of the silkworm, Bombyx mori (2009), Insect Biochem. Mol. Biol., 39, 763-769.
[Sherwood 2009] Sherwood, K.E.; Cano, D.J.; Maupin-Furlow, J.A. Glycerol-mediated repression of glucose metabolism and glycerol kinase as the sole route of glycerol catabolism in the haloarchaeon Haloferax volcanii (2009), J. Bacteriol., 191, 4307-4315.
[Balogun 2010] Balogun, E.O.; Inaoka, D.K.; Kido, Y.; Shiba, T.; Nara, T.; Aoki, T.; Honma, T.; Tanaka, A.; Inoue, M.; Matsuoka, S.; Michels, P.A.; Harada, S.; Kita, K. Overproduction, purification, crystallization and preliminary X-ray diffraction analysis of Trypanosoma brucei gambiense glycerol kinase (2010), Acta Crystallogr. Sect. F, 66, 304-308.
[Ahmad 2013] Ahmad, I.; Shim, W.Y.; Kim, J.H. Enhancement of xylitol production in glycerol kinase disrupted Candida tropicalis by co-expression of three genes involved in glycerol metabolic pathway (2013), Bioprocess Biosyst. Eng., 36, 1279-1284.
[Ohashi-Suzuki 2011] Ohashi-Suzuki, M.; Yabu, Y.; Ohshima, S.; Nakamura, K.; Kido, Y.; Sakamoto, K.; Kita, K.; Ohta, N.; Suzuki, T. Differential kinetic activities of glycerol kinase among African trypanosome species: phylogenetic and therapeutic implications (2011), J. Vet. Med. Sci., 73, 615-621.
[Rodriguez-Contreras 2014] Rodriguez-Contreras, D.; Hamilton, N. Gluconeogenesis in Leishmania mexicana: contribution of glycerol kinase, phosphoenolpyruvate carboxykinase, and pyruvate phosphate dikinase (2014), J. Biol. Chem., 289, 32989-33000.
[Fukuda 2016] Fukuda, Y.; Abe, A.; Tamura, T.; Kishimoto, T.; Sogabe, A.; Akanuma, S.; Yokobori, S.; Yamagishi, A.; Imada, K.; Inagaki, K. Epistasis effects of multiple ancestral-consensus amino acid substitutions on the thermal stability of glycerol kinase from Cellulomonas sp. NT3060 (2016), J. Biosci. Bioeng., 121, 497-502.
[Jeng 2017] Jeng, W.Y.; Panjaitan, N.S.D.; Horng, Y.T.; Chung, W.T.; Chien, C.C.; Soo, P.C. The negative effects of KPN00353 on glycerol kinase and microaerobic 1,3-propanediol production in Klebsiella pneumoniae (2017), Front. Microbiol., 8, 2441 .
[Zhang 2018] Zhang, C.; Meng, X.; Gu, H.; Ma, Z.; Lu, L. Predicted glycerol 3-phosphate dehydrogenase homologs and the glycerol kinase GlcA coordinately adapt to various carbon sources and osmotic stress in Aspergillus fumigatus (2018), G3 (Bethesda), 8, 2291-2299 .
[Hokao 2020] Hokao, R.; Matsumura, H.; Katsumi, R.; Angkawidjaja, C.; Takano, K.; Kanaya, S.; Koga, Y. Affinity shift of ATP upon glycerol binding to a glycerol kinase from the hyperthermophilic archaeon Thermococcus kodakarensis KOD1 (2020), J. Biosci. Bioeng., 129, 657-663 .
[Bellerose 2019] Bellerose, M.M.; Baek, S.H.; Huang, C.C.; Moss, C.E.; Koh, E.I.; Proulx, M.K.; Smith, C.M.; Baker, R.E.; Lee, J.S.; Eum, S.; Shin, S.J.; Cho, S.N.; Murray, M.; Sassetti, C.M. Common variants in the glycerol kinase gene reduce tuberculosis drug efficacy (2019), mBio, 10, e00663-19 .